2-(omega-methylthio)alkylmalate dehydratase
Rhea reaction RHEA:50636

Enzyme classification: EC 4.2.1.170, 2-(omega-methylthio)alkylmalate dehydratase
Equation: a 3-(omega-methylsulfanyl)alkylmalate = a 2-(omega-methylsulfanyl)alkylmaleate + H2O
Participants:
- a 3-(omega-methylsulfanyl)alkylmalate: POLYMER:12825; formula C6H8O5S(CH2)n, charge (-2)(0)n; polymer of CHEBI:133496
- a 2-(omega-methylsulfanyl)alkylmaleate: POLYMER:12826; formula C6H6O4S(CH2)n, charge (-2)(0)n; polymer of CHEBI:133498
- H2O [water]: CHEBI:15377; formula H2O, charge 0; SMILES O
Status: approved, chemically balanced.
Gene Ontology function: GO:0120528 2-(omega-methylthio)alkylmalate dehydratase activity
Cross-references: MetaCyc RXN-18195
Comment: RHEA:50636 part of RHEA:50628
General form of 2 reaction(s):
- 3-(2-methylsulfanyl)ethylmalate = 2-(2-methylsulfanyl)ethylmaleate + H2O (RHEA:50656)
- 3-(3-methylsulfanyl)propylmalate = 2-(2-methylsulfanyl)propylmaleate + H2O (RHEA:50660)

Enzymes curated in Swiss-Prot (3 proteins, 1 organisms):
- Arabidopsis thaliana (Mouse-ear cress): IIL1, 3-isopropylmalate dehydratase large subunit, chloroplastic (Q94AR8; experimental; PMID:19597944); SSU3, 3-isopropylmalate dehydratase small subunit 3 (Q9LYT7; experimental; PMID:19597944); SSU2, 3-isopropylmalate dehydratase small subunit 2 (Q9ZW84; experimental; PMID:19597944)

Literature: PMID:19597944
